Map: IgSF CAM signaling
KEGG network variation map nt06546, Homo sapiens
Category: Pathway view; Cellular processes

Members
* NrCAM interactions (N01933): (NRCAM,NFASC,CNTN1/2,GLDN) == NRCAM -> (ANK2/3+SPTAN1+SPTBN),(EZR+ACTB,ACTG1),KCNQ2/3
* L1CAM interactions (N01934): (L1CAM,CNTN1/2) == L1CAM -> (ANK2/3+SPTAN1+SPTBN),(EZR+ACTB,ACTG1),(FGFR2,KDR),(MAP2+(TUBA+TUBB))
* NFASC interactions (N01935): (GLDN,NRCAM,(CNTN1+CNTNAP1)) == NFASC -> (ANK2/3+SPTAN1+SPTBN),(EZR+ACTB,ACTG1),SCN8A
* CNTN1 interactions (N01936): (CNTN1,NFASC,L1CAM,NRCAM,PTPRZ1) == CNTN1+CNTNAP1 -> (EPB41L3+SPTAN1+SPTBN2)
* CNTN2 interactions (N01937): (CNTN2,L1CAM,NRCAM,NCAM,APP,PTPRZ1) == CNTN2+CNTNAP2 -> (EPB41L3+SPTAN1+SPTBN2),KCNA1/2/4/6
* MPZ interactions (N01938): MPZ == MPZ -> (PMP22,PMP2,MBP)
* Ganglioside-MAG signaling (N01939): Ganglioside == MAG -> (TUBA+TUBB),DYNLL1
* Netrin-1 attractive signaling (N01940): NTN1 == DCC -> (PTK2,PLCG,(NCK1,PAK1))
* Netrin-1 repulsive signaling (N01941): NTN1 == (UNC5+DCC) -> PTPN11
* SLIT-ROBO signaling in neuron (N01942): SLIT1/2 == ROBO1/2 -> (SRGAP,ABL1,AKT)
* SLIT-ROBO signaling in podocyte (N01943): SLIT2 == ROBO2 -| (NPHS1+NCK1) -> (WASL+PAK) -> (ACTB,ACTG1)
* SLIT-ROBO-SRGAP1 signaling in podocyte (N01944): SLIT2 == ROBO2 -> SRGAP1 -| (MYH9/10/14+MYL9/12+MYL6)
* SLIT-ROBO signaling in angiogenesis (N01945): SLIT2/3 == ROBO1/4 -> (CDC42,(PXN,GIT1),UNC5B)
* NPHS1/NEPH interactions (N01961): (NPHS1,NEPH1/2) == (NPHS1,NEPH1/2) -> (NPHS2,CD2AP,TRPC6)
* ICAM1 interactions (N01962): (LFA1,MAC1,FG) == ICAM1 -> (ERM+ACTN+(ACTB,ACTG1)),Rho
* ICAM2 interactions (N01965): (LFA1,MAC1,CD209) == ICAM2 -> (ERM+ACTN+(ACTB,ACTG1))
* ICAM3 interactions (N01966): (LFA1,CD209) == ICAM3 -> (ERM+ACTN+(ACTB,ACTG1))
* SLAMF interactions (N01967): SLAMF == SLAMF -> ((SH2D1A,SH2D1B)+(FYN,LCK)),(SHIP,DOK,RASGAP))
* JAM1 interactions (N01956): (JAM1,(ITGA5+ITGB3),LFA1) == JAM1 -> (AFDN,RAPGEF2/6),(PARD3/6+PRKCI),TJP1/2
* JAM2 interactions (N01957): (JAM2/3,VLA4) == JAM2 -> (PARD3/6+PRKCI),TJP1/2
* JAM3 interactions (N01958): (JAM2/3,CXADR,MAC1,(ITGAX+ITGB2),(ITGA5+ITGB3)) == JAM3 -> (PARD3/6+PRKCI),TJP1/2
* ESAM interactions (N01959): ESAM == ESAM -> MAGI1
* CLMP interactions (N01960): CLMP == CLMP -> TJP1
* PTPRF interactions (N01946): (HSPG,PTPRF/D/S,NGL1/3,SALM3/5) == PTPRF -> (PPFIA,CASKIN+CASK,TRIO)
* PTPRS interactions (N01947): (HSPG,PTPRF/D/S,NGL3,SALM3/5,TRKC,LRRTM4,SLITRK) == PTPRS -> (PPFIA,CASKIN+CASK,TRIO)
* PTPRD interactions (N01948): (HSPG,PTPRF/D/S,NGL3,SALM3/5,IL1RAPL1,IL1RAP,NLGN3,SLITRK) == PTPRD -> (PPFIA,CASKIN+CASK,TRIO)
* NECTIN1 interanctions (N01949): (NECTIN1/3/4,CD96) == NECTIN1 -> AFDN
* NECTIN2 interactions (N01950): (NECTIN2/3,PVRIG,TIGIT,DNAM1) == NECTIN2 -> AFDN
* NECTIN3 interactions (N01951): (NECTIN1/2/3,NECL5,TIGIT) == NECTIN3 -> AFDN
* NECTIN4 interactions (N01952): NECTIN1/4 == NECTIN4 -> AFDN
* NECL1 interactions (N01953): (NECTIN1,NECL1/2/3/4) == NECL1 -> (MPP3,PALS2,EPB41L3,EPB41L1) -> (ACTB,ACTG1)
* NECL2 interactions (N01954): (NECTIN3,NECL1/2/3,CRTAM) == NECL2 -> (MPP3,PALS2,EPB41L3,EPB41L1) -> (ACTB,ACTG1)
* CD96 interactions (N01955): (NECTIN1,NECL5) == CD96

Cross-references
* PATH: hsa04517 hsa04514 hsa04360 hsa04520 hsa04530
